ZCWPW2 (Homo sapiens): relations recorded in Comparative Toxicogenomics Database

ZCWPW2 is affected by (+)-catechin [PMID 24763279]; aflatoxin B1 [PMID 27153756, 30157460]; benzo[a]pyrene [PMID 27901495, 30157460]; butanal [PMID 26079696]; doxorubicin [PMID 29803840]; pentanal [PMID 26079696]; sodium arsenite [PMID 34032870]; sunitinib [PMID 31533062]; valproic acid [PMID 29154799].